Data on one enzyme class from the literature (BRENDA) (part 10 of 11)
Reaction: Limited hydrolysis of proteins of the neuroexocytosis apparatus, synaptobrevin (also known as neuronal vesicle-associated membrane protein, VAMP), synaptosome-associated protein of 25 kDa (SNAP25) or syntaxin. No detected action on small molecule substrates

Guo, J.; Chen, S. Expression and biochemical characterization of light chains of Botulinum neurotoxin subtypes F5 and F7 (2015), Protein Expr. Purif., 111, 87-90.
Organisms: Clostridium botulinum
Natural substrates and products: SNAP-25 + H2O -> (not stated)
Substrates and products: SNAP-25 + H2O -> (not stated); VAMP-2 + H2O -> (not stated)
Metals and ions: Zn2+ zinc-dependent protease
Subunits: heterodimer 1 * about 100000 + 1 * about 60000, subtype BoNT/F7, SDS-PAGE; heterodimer 1 * about 100000 + 1 * about 70000, subtype BoNT/F5, SDS-PAGE
Cloning: expressed in Escherichia coli BL21(DE3) cells
Purification: Ni-NTA agarose column chromatography
KM (mM): 0.0172 VAMP-2 subtype BoNT/F5, untagged, pH and temperature not specified in the publication; 0.0231 VAMP-2 His6-tagged subtype BoNT/F7, pH and temperature not specified in the publication
kcat (1/s): 64.69 VAMP-2 His6-tagged subtype BoNT/F7, pH and temperature not specified in the publication; 594.6 VAMP-2 subtype BoNT/F5, untagged, pH and temperature not specified in the publication
kcat/KM (1/mM/s): 2800 VAMP-2 His6-tagged subtype BoNT/F7, pH and temperature not specified in the publication; 34570 VAMP-2 subtype BoNT/F5, untagged, pH and temperature not specified in the publication

Singh, A.; Sachdeva, A.; Degrasse, J.; Croley, T.; Stanker, L.; Hodge, D.; Sharma, S. Purification and characterization of neurotoxin complex from a dual toxin gene containing Clostridium botulinum strain PS-5 (2013), Protein J., 32, 288-296.
Organisms: Clostridium botulinum, Clostridium botulinum PS-5
Molecular weight: 149900 Da (subtype BoNT/A, liquid chromatography-mass spectrometry) [Clostridium botulinum]; 150000 Da (subtype BoNT/A, gel filtration) [Clostridium botulinum]

Guo, J.; Wang, J.; Chan, E.; Chen, S. Exploration of endogenous substrate cleavage by various forms of botulinum neurotoxins (2015), Toxicon, 100, 42-45.
Organisms: Clostridium botulinum
Substrates and products: SNAP-25 + H2O -> ? (cleaved by the light chains of subtypes BoNT/A and BoNT/E); VAMP-2 + H2O -> ? (cleaved by the light chains of subtypes BoNT/B, BoNT/T, BoNT/D, and BoNT/F)

Pellett, S.; Tepp, W.; Scherf, J.; Pier, C.; Johnson, E. Activity of botulinum neurotoxin type D (strain 1873) in human neurons (2015), Toxicon, 101, 63-69.
Organisms: Clostridium botulinum, Clostridium botulinum 1873
Substrates and products: Syntaxin + H2O -> ? [Clostridium botulinum, Clostridium botulinum 1873]; VAMP-1 + H2O -> ? (subtype BoNT/D does not cleave human VAMP-1 efficiently) [Clostridium botulinum, Clostridium botulinum 1873]; VAMP-2 + H2O -> ? [Clostridium botulinum, Clostridium botulinum 1873]
Purification: ammonium sulfate precipitation, DEAE column chromatography, and 4-aminobenzyl 1-thio-beta-D-galactopyranoside agarose affinity column chromatography [Clostridium botulinum]

Montgomery, V.; Ahmed, S.; Olson, M.; Mizanur, R.; Stafford, R.; Roxas-Duncan, V.; Smith, L. Ex vivo inhibition of Clostridium botulinum neurotoxin types B, C, E, and F by small molecular weight inhibitors (2015), Toxicon, 98, 12-19.
Organisms: Clostridium botulinum
Inhibitors (-): CB7967495 (inhibitor of botulinum neurotoxin serotypes B, C, E, and F); CB7969312 (inhibitor of botulinum neurotoxin serotypes B, C, E, and F)

Kalb, S.R.; Baudys, J.; Raphael, B.H.; Dykes, J.K.; Luquez, C.; Maslanka, S.E.; Barr, J.R. Functional characterization of botulinum neurotoxin serotype H as a hybrid of known serotypes F and A (BoNT F/A) (2015), Anal. Chem., 87, 3911-3917 .
Organisms: Clostridium botulinum, Clostridium botulinum IBCA10-7060
Natural substrates and products: no activity with synaptosome-associated protein SNAP-25 and syntaxin [Clostridium botulinum, Clostridium botulinum IBCA10-7060]; vesicle-associated membrane protein-2 + H2O -> ? [Clostridium botulinum, Clostridium botulinum IBCA10-7060]

Minnow, Y.V.; Goldberg, R.; Tummalapalli, S.R.; Rotella, D.P.; Goodey, N.M. Mechanism of inhibition of botulinum neurotoxin type A light chain by two quinolinol compounds (2017), Arch. Biochem. Biophys., 618, 15-22 .
Organisms: Clostridium botulinum
Substrates and products: SNAPtide + H2O -> ?
Inhibitors (-): 4-chloro-(3-fluorophenyl)methyl benzenesulfonamide (i.e. MSU84, competitive inhibitor of botulinum neurotoxin type A light chain); 4-chloro-N-[(4-fluorophenyl)methyl] pyridin-3-amine (i.e. MSU58, competitive inhibitor of botulinum neurotoxin type A light chain)
Ki: 0.0032 mM for 4-chloro-N-[(4-fluorophenyl)methyl] pyridin-3-amine (at pH 7.4 and 25°C); 0.0062 mM for 4-chloro-(3-fluorophenyl)methyl benzenesulfonamide (at pH 7.4 and 25°C)
IC50: 0.0033 mM for 4-chloro-N-[(4-fluorophenyl)methyl] pyridin-3-amine (at pH 7.4 and 25°C); 0.0058 mM for 4-chloro-(3-fluorophenyl)methyl benzenesulfonamide (at pH 7.4 and 25°C)
KM: 0.045 mM for SNAPtide (at pH 7.4 and 25°C)
kcat: 0.21 s-1 for SNAPtide (at pH 7.4 and 25°C)

Kumar, G.; Agarwal, R.; Swaminathan, S. Small molecule non-peptide inhibitors of botulinum neurotoxin serotype E Structure-activity relationship and a pharmacophore model (2016), Bioorg. Med. Chem., 24, 3978-3985 .
Organisms: Clostridium botulinum
Natural substrates and products: SNAP-25 + H2O -> ?
Substrates and products: no activity with Arg-Ile-Met-Glu
Inhibitors (-): (2E)-4-[(7-nitro-9H-fluoren-2-yl)amino]-4-oxobut-2-enoic acid (19.5% inhibition at 0.02 mM); 2'-((9H-fluoren-2-ylamino)carbonyl)-4,4'-bis(hydroxy(oxido)amino)[1,1'-biphenyl]-2-carboxylic acid (82% inhibition at 0.02 mM); 2'-[(7-fluoro-9H-fluoren-2-yl)carbamoyl][1,1'-biphenyl]-2-carboxylic acid (47.6% inhibition at 0.02 mM); 2'-[(7-methoxy-9H-fluoren-2-yl)carbamoyl]biphenyl-2-carboxylic acid (20.9% inhibition at 0.02 mM); 2'-[(9-hydroxy-9H-fluoren-2-yl)carbamoyl]biphenyl-2-carboxylic acid (20% inhibition at 0.02 mM); 2'-[(9-oxo-9H-fluoren-2-yl)carbamoyl][1,1'-biphenyl]-2-carboxylic acid (20.2% inhibition at 0.02 mM); 2'-[(9H-fluoren-2-yl)carbamoyl][1,1'-biphenyl]-2-carboxylic acid (37.2% inhibition at 0.02 mM); 2(9H-fluorene-2-carbonyl)benzoic acid (80.1% inhibition at 0.02 mM); 2,2'-(1,4-dioxobutane-1,4-diyl)dibenzoic acid (21.2% inhibition at 0.02 mM); 2-(1,2-dihydroacenaphthylene-5-carbonyl)benzoic acid (11.5% inhibition at 0.02 mM); 2-(2,3-dihydro-1H-indene-5-carbonyl)benzoic acid (16.3% inhibition at 0.02 mM); 2-(2,4-dihydroxybenzoyl)benzoic acid (14.7% inhibition at 0.02 mM); 2-(2-oxo-2,3-dihydro-1,3-benzoxazole-5-carbonyl)benzoic acid (35% inhibition at 0.02 mM); 2-(3,5-dichloro-2-hydroxybenzoyl)benzoic acid (19.2% inhibition at 0.02 mM); 2-(3-methyl-5,6,7,8-tetrahydronaphthalene-2-carbonyl)benzoic acid (24.8% inhibition at 0.02 mM); 2-(4-carboxybenzoyl)benzoic acid (13.7% inhibition at 0.02 mM); 2-([1,1'-biphenyl]-4-carbonyl)benzoic acid (37.8% inhibition at 0.02 mM); 2-benzoylbenzoic acid (15.9% inhibition at 0.02 mM); 2-[(3-bromo-9-oxo-9H-fluoren-2-yl)carbamoyl]cyclohexane-1-carboxylic acid (19.3% inhibition at 0.02 mM); 2-[(4-bromo-9-oxo-9H-fluoren-2-yl)carbamoyl]benzoic acid (26.2% inhibition at 0.02 mM); 2-[(9-oxo-9H-fluoren-2-yl)carbamoyl]benzoic acid (14.8% inhibition at 0.02 mM); 2-[(9-oxo-9H-fluoren-2-yl)carbamoyl]cyclohexane-1-carboxylic acid (18.3% inhibition at 0.02 mM); 2-[(9H-fluoren-2-yl)carbamoyl]cyclohexane-1-carboxylic acid (12% inhibition at 0.02 mM); 2-[4-(methylamino)-3-nitrobenzoyl]benzoic acid (14.1% inhibition at 0.02 mM); 3,9-dichloro-6-(5,7-dichloro-9H-fluoren-2-yl)-5H-dibenzo[c,e]azepine-5,7(6H)-dione (68.9% inhibition at 0.02 mM); 3,9-dichloro-6-(9H-fluoren-2-yl)-5H-dibenzo[c,e]azepine-5,7(6H)-dione (48% inhibition at 0.02 mM); 3-fluoro-2-(naphthalene-2-carbonyl)benzoic acid (43.9% inhibition at 0.02 mM); 3-hydroxy-N-phenylanthracene-2-carboxamide (70.1% inhibition at 0.02 mM); 4,4'-dichloro-2'-((9H -fluoren-2-ylamino)carbonyl)[1,1'-biphenyl]-2-carboxylic acid (88.3% inhibition at 0.02 mM); 4,4'-dichloro-2'-[(5,7-dichloro-9H-fluoren-2-yl)carbamoyl][1,1'-biphenyl]-2-carboxylic acid (79.11% inhibition at 0.02 mM); 6-(9H-fluoren-2-yl)-3,9-dinitro-5H-dibenzo[c,e]azepine-5,7(6H)-dione (24.7% inhibition at 0.02 mM); 9H-fluorene (17.3% inhibition at 0.02 mM); N-(2,6-dimethylphenyl)-2-(pyridine-4-carbonyl)hydrazine-1-carbothioamide (28% inhibition at 0.02 mM); N-(2-chlorophenyl)-2-(pyridine-4-carbonyl)hydrazine-1-carbothioamide (19% inhibition at 0.02 mM); N-(3-amino-9H-fluoren-2-yl)acetamide (13.7% inhibition at 0.02 mM); N-(9-oxo-9H-fluoren-2-yl)benzamide (12.7% inhibition at 0.02 mM)
Ki: 0.00129 mM for 2(9H-fluorene-2-carbonyl)benzoic acid (at pH 7.4 and 37°C)
IC50: 0.0024 mM for 3-hydroxy-N-phenylanthracene-2-carboxamide (at pH 7.4 and 37°C); 0.0027 mM for 2'-((9H-fluoren-2-ylamino)carbonyl)-4,4'-bis(hydroxy(oxido)amino)[1,1'-biphenyl]-2-carboxylic acid (at pH 7.4 and 37°C); 0.003 mM for 4,4'-dichloro-2'-[(5,7-dichloro-9H-fluoren-2-yl)carbamoyl][1,1'-biphenyl]-2-carboxylic acid (at pH 7.4 and 37°C); 0.0032 mM for 4,4'-dichloro-2'-((9H -fluoren-2-ylamino)carbonyl)[1,1'-biphenyl]-2-carboxylic acid (at pH 7.4 and 37°C); 0.0098 mM for 3,9-dichloro-6-(5,7-dichloro-9H-fluoren-2-yl)-5H-dibenzo[c,e]azepine-5,7(6H)-dione (at pH 7.4 and 37°C)

Harrell, W.A.; Vieira, R.C.; Ensel, S.M.; Montgomery, V.; Guernieri, R.; Eccard, V.S.; Campbell, Y.; Roxas-Duncan, V.; Cardellina, J.H.; Webb, R.P.; Smith, L.A. A matrix-focused structure-activity and binding site flexibility study of quinolinol inhibitors of botulinum neurotoxin serotype A (2017), Bioorg. Med. Chem. Lett., 27, 675-678 .
Organisms: Clostridium botulinum
Natural substrates and products: 25 kDa synaptosome-associated protein + H2O -> ?
Inhibitors (-): 2-methyl-7-[phenyl[(pyridin-2-yl)amino]methyl]quinolin-8-ol; 2-methyl-7-[phenyl[(pyridin-3-yl)amino]methyl]quinolin-8-ol; 2-methyl-7-[phenyl[(pyrimidin-2-yl)amino]methyl]quinolin-8-ol; 5-chloro-7-[(2,4-difluorophenyl)[(pyridin-2-yl)amino]methyl]quinolin-8-ol; 5-chloro-7-[(2,4-difluorophenyl)[(pyridin-3-yl)amino]methyl]quinolin-8-ol; 5-chloro-7-[(2,4-difluorophenyl)[(pyrimidin-2-yl)amino]methyl]quinolin-8-ol; 5-chloro-7-[(2-fluorophenyl)[(pyridin-2-yl)amino]methyl]quinolin-8-ol; 5-chloro-7-[(2-fluorophenyl)[(pyridin-3-yl)amino]methyl]quinolin-8-ol; 5-chloro-7-[(2-fluorophenyl)[(pyrimidin-2-yl)amino]methyl]quinolin-8-ol; 5-chloro-7-[(4-fluorophenyl)[(pyridin-2-yl)amino]methyl]quinolin-8-ol; 5-chloro-7-[(4-fluorophenyl)[(pyridin-3-yl)amino]methyl]quinolin-8-ol; 5-chloro-7-[(4-fluorophenyl)[(pyrimidin-2-yl)amino]methyl]quinolin-8-ol; 5-chloro-7-[phenyl[(pyridin-2-yl)amino]methyl]quinolin-8-ol; 5-chloro-7-[phenyl[(pyridin-3-yl)amino]methyl]quinolin-8-ol; 5-chloro-7-[phenyl[(pyrimidin-2-yl)amino]methyl]quinolin-8-ol; 7-[(2,4-difluorophenyl)[(pyridin-2-yl)amino]methyl]-2-methylquinolin-8-ol; 7-[(2,4-difluorophenyl)[(pyridin-2-yl)amino]methyl]quinolin-8-ol; 7-[(2,4-difluorophenyl)[(pyridin-3-yl)amino]methyl]-2-methylquinolin-8-ol; 7-[(2,4-difluorophenyl)[(pyridin-3-yl)amino]methyl]quinolin-8-ol; 7-[(2,4-difluorophenyl)[(pyrimidin-2-yl)amino]methyl]-2-methylquinolin-8-ol; 7-[(2,4-difluorophenyl)[(pyrimidin-2-yl)amino]methyl]quinolin-8-ol; 7-[(2-fluorophenyl)[(pyridin-2-yl)amino]methyl]-2-methylquinolin-8-ol; 7-[(2-fluorophenyl)[(pyridin-2-yl)amino]methyl]quinolin-8-ol; 7-[(2-fluorophenyl)[(pyridin-3-yl)amino]methyl]-2-methylquinolin-8-ol; 7-[(2-fluorophenyl)[(pyridin-3-yl)amino]methyl]quinolin-8-ol; 7-[(2-fluorophenyl)[(pyrimidin-2-yl)amino]methyl]-2-methylquinolin-8-ol; 7-[(2-fluorophenyl)[(pyrimidin-2-yl)amino]methyl]quinolin-8-ol; 7-[(4-fluorophenyl)[(pyridin-2-yl)amino]methyl]-2-methylquinolin-8-ol; 7-[(4-fluorophenyl)[(pyridin-2-yl)amino]methyl]quinolin-8-ol; 7-[(4-fluorophenyl)[(pyridin-3-yl)amino]methyl]-2-methylquinolin-8-ol; 7-[(4-fluorophenyl)[(pyridin-3-yl)amino]methyl]quinolin-8-ol; 7-[(4-fluorophenyl)[(pyrimidin-2-yl)amino]methyl]-2-methylquinolin-8-ol; 7-[(4-fluorophenyl)[(pyrimidin-2-yl)amino]methyl]quinolin-8-ol; 7-[phenyl[(pyridin-2-yl)amino]methyl]quinolin-8-ol; 7-[phenyl[(pyridin-3-yl)amino]methyl]quinolin-8-ol; 7-[phenyl[(pyrimidin-2-yl)amino]methyl]quinolin-8-ol
IC50: 0.0006 mM for 5-chloro-7-[(2,4-difluorophenyl)[(pyridin-3-yl)amino]methyl]quinolin-8-ol (pH and temperature not specified in the publication); 0.0006 mM for 5-chloro-7-[(4-fluorophenyl)[(pyridin-2-yl)amino]methyl]quinolin-8-ol (pH and temperature not specified in the publication); 0.0007 mM for 2-methyl-7-[phenyl[(pyridin-2-yl)amino]methyl]quinolin-8-ol (pH and temperature not specified in the publication); 0.0007 mM for 5-chloro-7-[(2,4-difluorophenyl)[(pyridin-2-yl)amino]methyl]quinolin-8-ol (pH and temperature not specified in the publication); 0.0007 mM for 5-chloro-7-[(2-fluorophenyl)[(pyridin-3-yl)amino]methyl]quinolin-8-ol (pH and temperature not specified in the publication); 0.0007 mM for 5-chloro-7-[(4-fluorophenyl)[(pyrimidin-2-yl)amino]methyl]quinolin-8-ol (pH and temperature not specified in the publication); 0.0007 mM for 7-[(2-fluorophenyl)[(pyridin-3-yl)amino]methyl]-2-methylquinolin-8-ol (pH and temperature not specified in the publication); 0.0008 mM for 7-[(4-fluorophenyl)[(pyridin-3-yl)amino]methyl]-2-methylquinolin-8-ol (pH and temperature not specified in the publication); 0.0012 mM for 7-[(2-fluorophenyl)[(pyridin-2-yl)amino]methyl]quinolin-8-ol (pH and temperature not specified in the publication); 0.0014 mM for 2-methyl-7-[phenyl[(pyridin-3-yl)amino]methyl]quinolin-8-ol (pH and temperature not specified in the publication); 0.0014 mM for 5-chloro-7-[(2-fluorophenyl)[(pyridin-2-yl)amino]methyl]quinolin-8-ol (pH and temperature not specified in the publication); 0.0014 mM for 7-[(2-fluorophenyl)[(pyridin-2-yl)amino]methyl]-2-methylquinolin-8-ol (pH and temperature not specified in the publication); 0.0015 mM for 5-chloro-7-[phenyl[(pyridin-2-yl)amino]methyl]quinolin-8-ol (pH and temperature not specified in the publication); 0.0015 mM for 7-[phenyl[(pyridin-2-yl)amino]methyl]quinolin-8-ol (pH and temperature not specified in the publication); 0.0016 mM for 7-[(4-fluorophenyl)[(pyridin-2-yl)amino]methyl]-2-methylquinolin-8-ol (pH and temperature not specified in the publication); 0.0017 mM for 7-[(4-fluorophenyl)[(pyrimidin-2-yl)amino]methyl]quinolin-8-ol (pH and temperature not specified in the publication); 0.0019 mM for 7-[(2-fluorophenyl)[(pyrimidin-2-yl)amino]methyl]quinolin-8-ol (pH and temperature not specified in the publication); 0.0022 mM for 5-chloro-7-[(2,4-difluorophenyl)[(pyrimidin-2-yl)amino]methyl]quinolin-8-ol (pH and temperature not specified in the publication); 0.0023 mM for 5-chloro-7-[(4-fluorophenyl)[(pyridin-3-yl)amino]methyl]quinolin-8-ol (pH and temperature not specified in the publication); 0.0024 mM for 7-[(2-fluorophenyl)[(pyridin-3-yl)amino]methyl]quinolin-8-ol (pH and temperature not specified in the publication); 0.0027 mM for 7-[(2,4-difluorophenyl)[(pyridin-2-yl)amino]methyl]-2-methylquinolin-8-ol (pH and temperature not specified in the publication); 0.0027 mM for 7-[phenyl[(pyrimidin-2-yl)amino]methyl]quinolin-8-ol (pH and temperature not specified in the publication); 0.0035 mM for 5-chloro-7-[phenyl[(pyridin-3-yl)amino]methyl]quinolin-8-ol (pH and temperature not specified in the publication); 0.0036 mM for 7-[(2,4-difluorophenyl)[(pyridin-2-yl)amino]methyl]quinolin-8-ol (pH and temperature not specified in the publication); 0.004 mM for 5-chloro-7-[(2-fluorophenyl)[(pyrimidin-2-yl)amino]methyl]quinolin-8-ol (pH and temperature not specified in the publication); 0.0041 mM for 7-[(4-fluorophenyl)[(pyridin-2-yl)amino]methyl]quinolin-8-ol (pH and temperature not specified in the publication); 0.0042 mM for 7-[(4-fluorophenyl)[(pyrimidin-2-yl)amino]methyl]-2-methylquinolin-8-ol (pH and temperature not specified in the publication); 0.0043 mM for 7-[(2,4-difluorophenyl)[(pyrimidin-2-yl)amino]methyl]-2-methylquinolin-8-ol (pH and temperature not specified in the publication); 0.0044 mM for 7-[(2,4-difluorophenyl)[(pyridin-3-yl)amino]methyl]quinolin-8-ol (pH and temperature not specified in the publication); 0.0045 mM for 5-chloro-7-[phenyl[(pyrimidin-2-yl)amino]methyl]quinolin-8-ol (pH and temperature not specified in the publication)
IC50: 0.0046 mM for 2-methyl-7-[phenyl[(pyrimidin-2-yl)amino]methyl]quinolin-8-ol (pH and temperature not specified in the publication); 0.0046 mM for 7-[(4-fluorophenyl)[(pyridin-3-yl)amino]methyl]quinolin-8-ol (pH and temperature not specified in the publication); 0.0062 mM for 7-[phenyl[(pyridin-3-yl)amino]methyl]quinolin-8-ol (pH and temperature not specified in the publication); 0.012 mM for 7-[(2-fluorophenyl)[(pyrimidin-2-yl)amino]methyl]-2-methylquinolin-8-ol (pH and temperature not specified in the publication); 0.0123 mM for 7-[(2,4-difluorophenyl)[(pyridin-3-yl)amino]methyl]-2-methylquinolin-8-ol (pH and temperature not specified in the publication); 0.0127 mM for 7-[(2,4-difluorophenyl)[(pyrimidin-2-yl)amino]methyl]quinolin-8-ol (pH and temperature not specified in the publication)

Kerscher, M.; Wanitphakdeedecha, R.; Trindade de Almeida, A.; Maas, C.; Frevert, J. IncobotulinumtoxinA A highly purified and precisely manufactured botulinum neurotoxin type A (2019), J. Drugs Dermatol., 18, 52-57 .
Organisms: Clostridium botulinum, Clostridium botulinum Hall
Subunits: x * 100000 + x * 50000, heavy chain and light chain, SDS-PAGE [Clostridium botulinum]
Molecular weight: 150000 Da (gel filtration) [Clostridium botulinum]

Sikorra, S.; Litschko, C.; Mueller, C.; Thiel, N.; Galli, T.; Eichner, T.; Binz, T. Identification and characterization of botulinum neurotoxin A substrate binding pockets and their re-engineering for human SNAP-23 (2016), J. Mol. Biol., 428, 372-384 .
Organisms: Clostridium botulinum
Natural substrates and products: SNAP-25 + H2O -> ?
Substrates and products: no activity with human SNAP-23
Variants: A308L (the mutant shows 8.7% of wild type SNAP-25 cleavage activity); A308V (the mutant shows 86.4% of wild type SNAP-25 cleavage activity); E148A (the mutant shows 8.2% of wild type SNAP-25 cleavage activity); E148K (the mutant shows 1.7% of wild type SNAP-25 cleavage activity); E148R (the mutant shows 4.0% of wild type SNAP-25 cleavage activity); K23A (the mutant shows 111% of wild type SNAP-25 cleavage activity); K23D (the mutant shows 72% of wild type SNAP-25 cleavage activity); K337A (the mutant shows 55% of wild type SNAP-25 cleavage activity); K337E (the mutant shows 28.5% of wild type SNAP-25 cleavage activity); K340A (the mutant shows 99.5% of wild type SNAP-25 cleavage activity); K340D (the mutant shows 71.5% of wild type SNAP-25 cleavage activity); K340H (the mutant shows 64.1% of wild type SNAP-25 cleavage activity); K340R (the mutant shows 147.5% of wild type SNAP-25 cleavage activity); L256E (the mutant shows 13.9% of wild type SNAP-25 cleavage activity); L256E/V258P (the mutant shows 49.3% of wild type SNAP-25 cleavage activity); M106A (the mutant shows 73% of wild type SNAP-25 cleavage activity); M344A (the mutant shows 73% of wild type SNAP-25 cleavage activity); N26D (the mutant shows 90.8% of wild type SNAP-25 cleavage activity); N26K (the mutant shows 82.8% of wild type SNAP-25 cleavage activity); Q162A (the mutant shows 110% of wild type SNAP-25 cleavage activity); R177A (the mutant shows 82% of wild type SNAP-25 cleavage activity); R177D (the mutant shows 77% of wild type SNAP-25 cleavage activity); T132D (the mutant shows 42.5% of wild type SNAP-25 cleavage activity); V258A (the mutant shows 33.1% of wild type SNAP-25 cleavage activity)
Cloning: expressed in Escherichia coli M15pREP4 cells
Purification: Ni-NTA agarose bead chromatography

Davies, J.R.; Rees, J.; Liu, S.M.; Acharya, K.R. High resolution crystal structures of Clostridium botulinum neurotoxin A3 and A4 binding domains (2018), J. Struct. Biol., 202, 113-117 .
Organisms: Clostridium botulinum
Crystal structure: binding domain of subtype BoNT/, sitting drop vapor diffusion method, using 10 mM spermine tetrahydrochloride, 10 mM spermidine trihydrochloride, 10 mM 1,4-diaminobutane dihydrochloride, 10 mM DL-ornithine monohydrochloride, 0.1 M MOPSO/bis-Tris pH 6.5, 15% (w/v) PEG 3 K, 20% (w/v), 1,2,4-butanetriol, 1% (w/v) NDSB 256; binding domain of subtype BoNT/A4, sitting drop vapor diffusion method, using 10 mM spermine tetrahydrochloride, 10 mM spermidine trihydrochloride, 10 mM 1,4-diaminobutane dihydrochloride, 10 mM DL-ornithine monohydrochloride, 0.1 M MOPSO/bis-Tris pH 6.5, 15% (w/v) PEG 3 K, 20% (w/v), 1,2,4-butanetriol, 1% (w/v) NDSB 256
Cloning: expressed in Escherichia coli BL21(DE3) cells
Purification: HisTrap column chromatography and Superdex S200 gel filtration

Kohda, T.; Nakamura, K.; Hosomi, K.; Torii, Y.; Kozaki, S.; Mukamoto, M. Characterization of the functional activity of botulinum neurotoxin subtype B6 (2017), Microbiol. Immunol., 61, 482-489 .
Organisms: Clostridium botulinum, Clostridium botulinum Osaka05
Natural substrates and products: enzyme binding to the receptor synaptotagmin II is functionally related to the enzyme's toxic action [Clostridium botulinum, Clostridium botulinum Osaka05]; VAMP-2 + H2O -> ? [Clostridium botulinum, Clostridium botulinum Osaka05]
Molecular weight: 150000 Da (gel filtration) [Clostridium botulinum]
Cloning: the heavy chain domain is expressed in Escherichia coli M15 cells [Clostridium botulinum]
Purification: Ni-NTA column chromatography [Clostridium botulinum]

Moritz, M.S.; Tepp, W.H.; Bradshaw, M.; Johnson, E.A.; Pellett, S. Isolation and characterization of the novel botulinum neurotoxin A subtype 6 (2018), mSphere, 3, e00466-18 .
Organisms: Clostridium botulinum, Clostridium botulinum CDC41370
Natural substrates and products: synaptosome-associated protein SNAP-25 + H2O -> ? [Clostridium botulinum, Clostridium botulinum CDC41370]
Substrates and products: subtype BoNT/A6 enters cells more efficiently than other enzyme subtypes [Clostridium botulinum, Clostridium botulinum CDC41370]
Metals and ions: Zn2+ (the enzyme is a zinc metalloprotease) [Clostridium botulinum]
Molecular weight: 150000 Da (gel filtration) [Clostridium botulinum]

Zhang, S.; Masuyer, G.; Zhang, J.; Shen, Y.; Lundin, D.; Henriksson, L.; Miyashita, S.I.; Martinez-Carranza, M.; Dong, M.; Stenmark, P. Identification and characterization of a novel botulinum neurotoxin (2017), Nat. Commun., 8, 14130 .
Organisms: Clostridium botulinum
Natural substrates and products: vesicle-associated membrane protein-1 + H2O -> ? (cleavage at Arg66-Ala67); vesicle-associated membrane protein-2 + H2O -> ? (cleavage at Arg66-Ala67); vesicle-associated membrane protein-3 + H2O -> ? (cleavage at Arg66-Ala67); vesicle-associated membrane protein-4 + H2O -> ? (cleavage at Lys87-Ser88); vesicle-associated membrane protein-5 + H2O -> ? (cleavage at Arg40-Ser41); Ykt6 + H2O -> ? (cleavage at Lys173-Ser174)
Substrates and products: no activity with vesicle-associated membrane protein-7, vesicle-associated membrane protein-8, syntaxin 1, SNAP-25 and Sec22b
Metals and ions: Zn2+ (dependent on)
Variants: C423S (inactive); C461S (the mutant shows similar levels of activity as the wild type enzyme); C467S (the mutant shows similar levels of activity as the wild type enzyme)
Molecular weight: 150000 Da (gel filtration)
Cloning: expressed in Escherichia coli BL21(DE3) cells

Tao, L.; Peng, L.; Berntsson, R.P.; Liu, S.M.; Park, S.; Yu, F.; Boone, C.; Palan, S.; Beard, M.; Chabrier, P.E.; Stenmark, P.; Krupp, J.; Dong, M. Engineered botulinum neurotoxin B with improved efficacy for targeting human receptors (2017), Nat. Commun., 8, 53 .
Organisms: Clostridium botulinum
Natural substrates and products: vesicle-associated membrane protein + H2O -> ?
Variants: E1191C/S1199W (the mutations enhance enzyme binding to human synaptotagmin II and human synaptotagmin I); E1191M/S1199Y (the mutant exhibits about 11fold higher efficacy in blocking neurotransmission than wild type botulinum neurotoxin B in neurons expressing human synaptotagmin II); E1191V/S1199W (the mutations enhance enzyme binding to human synaptotagmin II and human synaptotagmin I); R370A/373F (inactive)
Cloning: expressed in Escherichia coli BL21(DE3) cells
Purification: HisTrap column chromatography and phenyl Sepharose column chromatography

Liu, Q.; Sinnen, B.L.; Boxer, E.E.; Schneider, M.W.; Grybko, M.J.; Buchta, W.C.; Gibson, E.S.; Wysoczynski, C.L.; Ford, C.P.; Gottschalk, A.; Aoto, J.; Tucker, C.L.; Kennedy, M.J. A photoactivatable botulinum neurotoxin for inducible control of neurotransmission (2019), Neuron, 101, 863-875.e6 .
Organisms: Clostridium botulinum
Natural substrates and products: vesicle-associated membrane protein-2 + H2O -> ?
Metals and ions: Zn2+ (dependent on)
Subunits: x * 50000, light chain subunit of botulinum neurotoxin B, SDS-PAGE
Stability: targeting the enzyme to vesicles improves its efficacy

Lam, K.H.; Sikorra, S.; Weisemann, J.; Maatsch, H.; Perry, K.; Rummel, A.; Binz, T.; Jin, R. Structural and biochemical characterization of the protease domain of the mosaic botulinum neurotoxin type HA (2018), Pathog. Dis., 76, fty044 .
Organisms: Clostridium botulinum, Clostridium botulinum BCA10-7060
Natural substrates and products: vesicle-associated membrane protein-2 + H2O -> ? (cleavage between L54 and E55) [Clostridium botulinum, Clostridium botulinum BCA10-7060]
Metals and ions: Zn2+ (contains zinc) [Clostridium botulinum]
KM: 0.2535 mM for vesicle-associated membrane protein-2 (pH and temperature not specified in the publication) [Clostridium botulinum]
kcat: 17.3 s-1 for vesicle-associated membrane protein-2 (pH and temperature not specified in the publication) [Clostridium botulinum]
kcat/KM: 68.3 mM-1 s-1 for vesicle-associated membrane protein-2 (pH and temperature not specified in the publication) [Clostridium botulinum]
Variants: Q34A (the mutation reduces the VAMP-2 cleavability by about 3fold compared to the wild type enzyme) [Clostridium botulinum]; S28E (the mutation reduces the VAMP-2 cleavability by about 2fold compared to the wild type enzyme) [Clostridium botulinum]
Crystal structure: light chain protease domain of botulinum neurotoxin type HA, hanging drop vapor diffusion method, using 100 mM calcium acetate, 100 mM sodium cacodylate, pH 5.5 and 4% (w/v) polyethylene glycol 8000 [Clostridium botulinum]
Cloning: expressed in Escherichia coli BL21-Star (DE3) cells [Clostridium botulinum]
Purification: GST-affinity column chromatography and Superdex S200 gel filtration [Clostridium botulinum]

Kull, S.; Schulz, K.M.; Weisemann, J.; Kirchner, S.; Schreiber, T.; Bollenbach, A.; Dabrowski, P.W.; Nitsche, A.; Kalb, S.R.; Dorner, M.B.; Barr, J.R.; Rummel, A.; Dorner, B.G. Isolation and functional characterization of the novel Clostridium botulinum neurotoxin A8 subtype (2015), PLoS ONE, 10, e0116381 .
Organisms: Clostridium botulinum, Clostridium botulinum Chemnitz
Natural substrates and products: synaptosome-associated protein SNAP-25 + H2O -> ? [Clostridium botulinum, Clostridium botulinum Chemnitz]
Function: physiological function (The botulinum neurotoxin A8 subtype causes severe botulism. The binding characteristics of the botulinum neurotoxin A8 subtype to its main neuronal protein receptor SV2C are unaffected, whereas binding to membrane-incorporated gangliosides was reduced in comparison to subtype BoNT/A1) [Clostridium botulinum]

Chauhan, R.; Chauhan, V.; Rao, M.K.; Chaudhary, D.; Bhagyawant, S.; Dhaked, R.K. High level expression and immunochemical characterization of botulinum neurotoxin type F light chain (2018), Protein Expr. Purif., 146, 51-60 .
Organisms: Clostridium botulinum
Natural substrates and products: vesicle-associated membrane protein-2 + H2O -> ?
Metals and ions: Zn2+ (dependent on)
Subunits: x * 49000, botulinum neurotoxin type F light chain, SDS-PAGE
Cloning: expressed in Escherichia coli SG13009 cells
Purification: Ni-NTA agarose column chromatography

Dhaliwal, H.K.; Thiruvanakarasu, N.; Kumar, R.; Patel, K.; Ambrin, G.; Cai, S.; Singh, B.R. High yield preparation of functionally active catalytic-translocation domain module of botulinum neurotoxin type A that exhibits uniquely different enzyme kinetics (2017), Protein J., 36, 489-501 .
Organisms: Clostridium botulinum
Natural substrates and products: synaptosome-associated protein SNAP-25 + H2O -> ?
Substrates and products: SNAPtide 520 + H2O -> ?; SNAPtide 521 + H2O -> ?
Metals and ions: Zn2+ (dependent on)
KM: 0.0308 mM for SNAPtide 521 (recombinant light chain-translocation domain, at pH 7.4 and 37°C); 0.10058 mM for SNAPtide 520 (botulinum neurotoxin type A, at pH 7.4 and 37°C)
kcat: 0.052 s-1 for SNAPtide 521 (recombinant light chain-translocation domain, at pH 7.4 and 37°C); 0.343 s-1 for SNAPtide 520 (botulinum neurotoxin type A, at pH 7.4 and 37°C)
kcat/KM: 1.6 mM-1 s-1 for SNAPtide 521 (recombinant light chain-translocation domain, at pH 7.4 and 37°C); 3.3 mM-1 s-1 for SNAPtide 520 (botulinum neurotoxin type A, at pH 7.4 and 37°C)
Function: metabolism (the light chain domain of BoNT/A specifically cleaves synaptosome associated protein of 25 kDa, resulting in the inhibition of neurotransmission at the synapse of peripheral neurons)
Subunits: x * 52200, light chain subunit of botulinum neurotoxin type A, SDS-PAGE
Molecular weight: 150000 Da (gel filtration)
Cloning: expressed in Escherichia coli BL21-CodonPlus (DE3)-RIL cells
Purification: cobalt affinity column chromatography, trypsinization, and QAE Sephadex A-50 anion exchange column chromatography

Enzyme: EC 3.4.24.69: bontoxilysin.
Guo 2015a, Protein: F7 (D2KHS9)
Guo 2015a, Names used: BoNT/F5 subtype; BoNT/F7 subtype; Botulinum neurotoxin
Singh 2013, Protein: botB (P10844), botA (P10845) [Clostridium botulinum, Clostridium botulinum PS-5]
Singh 2013, Names used: BoNT/A (subtype) [Clostridium botulinum]; BoNT/B (subtype) [Clostridium botulinum]; Botulinum neurotoxin [Clostridium botulinum]
Guo 2015b, Names used: BoNT/A (subtype); BoNT/B (subtype); BoNT/D (subtype); BoNT/E (subtype); BoNT/F (subtype); BoNT/T (subtype); Botulinum neurotoxin
Pellett 2015, Names used: BoNT/D (subtype) [Clostridium botulinum]; botulinum neurotoxin type D [Clostridium botulinum]
Montgomery 2015, Names used: BoNTB (subtype); BoNTC (subtype); BoNTE (subtype); BoNTF (subtype); Botulinum neurotoxin
Kalb 2015, Names used: BoNT [Clostridium botulinum]; BoNT F/A [Clostridium botulinum]; BoNT/F5 [Clostridium botulinum]; botulinum neurotoxin serotype H [Clostridium botulinum]
Minnow 2017, Names used: BoNT/A; botulinum neurotoxin type A
Kumar 2016, Names used: BoNT; botulinum neurotoxin serotype E
Harrell 2017, Names used: BoNT/A; botulinum neurotoxin serotype A
Kerscher 2019, Names used: abobotulinumtoxinA (commercial preparation) [Clostridium botulinum]; BoNT-A [Clostridium botulinum]; botulinum neurotoxin type A [Clostridium botulinum]; daxibotulinumtoxinA (commercial preparation) [Clostridium botulinum]; incobotulinumtoxinA (commercial preparation) [Clostridium botulinum]; onabotulinumtoxinA (commercial preparation) [Clostridium botulinum]
Sikorra 2016, Names used: BoNT/A; botulinum neurotoxin a; LCA
Davies 2018, Protein: Q3LRX8, Q3LRX9
Davies 2018, Names used: BoNT/A3; BoNT/A4; botulinum neurotoxin A3; botulinum neurotoxin A4
Kohda 2017, Names used: BoNT/B6 [Clostridium botulinum]; botulinum neurotoxin subtype B6 [Clostridium botulinum]
Moritz 2018, Names used: BoNT/A1 [Clostridium botulinum]; BoNT/A6 [Clostridium botulinum]; botulinum neurotoxin A subtype 1 [Clostridium botulinum]; botulinum neurotoxin A subtype 6 [Clostridium botulinum]
Zhang 2017, Protein: CBB2_0680 (P0DPK1)
Zhang 2017, Names used: BoNT/X; Botulinum neurotoxin
Tao 2017, Names used: BoNT/B; botulinum neurotoxin B
Liu 2019, Protein: botB (P10844)
Liu 2019, Names used: BoNT/B; BoNT/B-LC (light chain subunit of botulinum neurotoxin B); botulinum neurotoxin B
Lam 2018, Names used: BoNT/HA [Clostridium botulinum]; botulinum neurotoxin type HA [Clostridium botulinum]; LC/HA (light chain protease domain of botulinum neurotoxin type HA) [Clostridium botulinum]; mosaic toxin [Clostridium botulinum]
Kull 2015, Names used: BoNT/A8 [Clostridium botulinum]; botulinum neurotoxin A8 subtype [Clostridium botulinum]
Chauhan 2018, Names used: BoNT/F-LC; botulinum neurotoxin type F light chain
Dhaliwal 2017, Names used: BoNT/A; botulinum neurotoxin type A; LC/A (light chain subunit of botulinum neurotoxin type A)